trypanothione biosynthesis

Organisms with evidence: Crithidia fasciculata
Source: MetaCyc

Identifier: TRYPANOSYN-PWY
Pathway class: Amide, Amidine, Amine, and Polyamine Biosynthesis
Expected taxonomic range: Kinetoplastida

Reaction steps:
1. glutathione + glutathionylspermidine + ATP => H+ + trypanothione + ADP + phosphate (EC 6.3.1.9; 6.3.1.9-RXN)
   enzyme: trypanothione synthetase, gene not recorded
   enzyme: trypanothione synthetase [Crithidia fasciculata], encoded by TryS

Genes (1): TryS
